NUP93: pathway-derived functional interactions
Reactome functional interaction network. Organism: Homo sapiens.

NUP93 acts on [activation, catalysis, same complex, shared input] KPNB1, RAN.
NUP93 acts on [activation, catalysis] KPNA1.
NUP93 acts on [activation, same complex, shared input] ALYREF, CASC3, EIF4A3, MAGOH, MAGOHB, NCBP1, NCBP2, NXF1, NXF2, NXT1, POLDIP3, RBM8A, RNPS1, SRRM1, UPF3B, XPO1.
NUP93 acts on [activation, shared input] CDC40, CHTOP, DHX38, SARNP, SLU7, SRSF1, SRSF11, SRSF2, SRSF3, SRSF4, SRSF5, SRSF6, SRSF7, SRSF9, THOC1, THOC2, THOC3, THOC5, THOC6, THOC7, U2AF1, U2AF1L4, U2AF2, ZC3H11A.
NUP93 acts on [activation] CPSF1, CPSF2, CPSF3, CPSF4, DDX20, EIF4E, FIP1L1, GEMIN2, GEMIN4, GEMIN5, GEMIN6, GEMIN7, GEMIN8, PHAX, SLBP, SMN1, SNRPB, SNRPD1, SNRPD2, SNRPD3, SNRPE, SNRPF, SNRPG, SNUPN, SYMPK, WDR33.
NUP93 acts on [catalysis, same complex, shared input] RANBP2.
NUP93 acts on [catalysis, same complex] UBE2I.
NUP93 acts on [catalysis, same reaction] KPNA2.
NUP93 acts on [catalysis] AGO2, AURKB, BIRC5, CDCA8, GCK, GCKR, HDAC4, HIKESHI, HNRNPC, HSPA1B, INCENP, IPO8, KPNA3, KPNA4, KPNA5, KPNA7, MDM2, PML, SP100, SUMO1, SUMO2, SUMO3, TOP2A, XPOT.
NUP93 inhibits (-) [inhibition] IRF3, IRF7.
NUP93 is acted on by [catalysis] CCNB1, CCNB2, CDK1, NEK6, NEK9.
NUP93 is functionally linked, without direction, to [same complex, shared input] AAAS, AHCTF1, BANF1, HMGA1, NDC1, NPM1, NUP107, NUP133, NUP153, NUP155, NUP160, NUP188, NUP205, NUP210, NUP214, NUP35, NUP37, NUP42, NUP43, NUP50, NUP54, NUP58, NUP62, NUP85, NUP88, NUP98, POM121, POM121C, PSIP1, RAE1, SEC13, SEH1L, TPR.
NUP93 is functionally linked, without direction, to [same complex] RANGAP1.
NUP93 is functionally linked, without direction, to [same reaction] GLE1, PIAS3.
NUP93 is functionally linked, without direction, to [shared input] DYNC1H1, DYNC1I1, DYNC1I2, DYNC1LI1, DYNC1LI2, DYNLL1, DYNLL2.
NUP93 is inhibited by (-) [inhibition] ISG15.